UNC5D+FLRT2
Organism: Homo sapiens

Receptors in cell-cell communication lists:
- ADGRL3 (Adhesion G protein-coupled receptor L3): listed by ICELLNET v2; Cell adhesion: Adhesion GPCR; PMID 27091502